SPT23 (SGD:S000001503)
GO-CAM causal activity model. Organism: Saccharomyces cerevisiae S288C.

Annotated activities:
- SPT23 acts in silent mating-type cassette heterochromatin formation [PMID 11063674]
- SPT23 has no recorded molecular function [GO_REF:0000015]
- SPT23 acts in cellular response to cold [PMID 11855848]
- SPT23 acts in positive regulation of unsaturated fatty acid biosynthetic process (part of fatty acid homeostasis) [PMID 34407429]
- SPT23 acts in positive regulation of transcription by RNA polymerase II (part of positive regulation of unsaturated fatty acid biosynthetic process) [PMID 9927444]
- SPT23 acts in positive regulation of transcription by RNA polymerase II [PMID 11557770]
Other statements:
- SPT23 (located in endoplasmic reticulum membrane) [PMID 11007476]
- SPT23 (located in endoplasmic reticulum) [PMID 26928762]
- SPT23 (located in nucleus) [PMID 11007476]